ASXL2 mutation
KEGG variant 55252v1, Homo sapiens
Type: Loss of function
Gene: ASXL2  ASXL transcriptional regulator 2

Variations:
  mutations; OmimVar: 612991

Networks:
  Epigenetic regulation by Polycomb complexes (nt06523)

Diseases:
  Shashi-Pena syndrome (H02855)

References:
  Shashi V et al. De Novo Truncating Variants in ASXL2 Are Associated with a Unique and Recognizable Clinical Phenotype. Am J Hum Genet 99:991-999 (2016) doi:10.1016/j.ajhg.2016.08.017
